Reaction: S-adenosyl-L-homocysteine + (S)-cis-N-methylstylopine = S-adenosyl-L-methionine + (S)-stylopine
Mass and charge balanced.
Compounds:
- S-adenosyl-L-homocysteine (MNXM1102167; chebi:57856), C14H20N6O5S, charge 0, SMILES NC1=NC=NC2=C1N=CN2[C@@H]1O[C@H](CSCC[C@H]([NH3+])C(=O)[O-])[C@@H](O)[C@H]1O
- (S)-cis-N-methylstylopine (MNXM31809; chebi:444), C20H20NO4, charge 1, SMILES C[N@@+]12CCC3=C(C=C4OCOC4=C3)[C@@H]1CC1=C(C2)C2=C(C=C1)OCO2
- S-adenosyl-L-methionine (MNXM1363767; chebi:59789), C15H23N6O5S, charge 1, SMILES C[S+](CC[C@H]([NH3+])C(=O)[O-])C[C@H]1O[C@@H](N2C=NC3=C2N=CN=C3N)[C@H](O)[C@@H]1O
- (S)-stylopine (MNXM2760; chebi:18285), C19H17NO4, charge 0, SMILES C1=C2C[C@H]3C4=C(C=C5OCOC5=C4)CCN3CC2=C2OCOC2=C1

The same reaction in each source database:
- KEGG: Stylopine + S-Adenosyl-L-methionine <=> (S)-cis-N-Methylstylopine + S-Adenosyl-L-homocysteine
- MetaCyc: S-adenosyl-L-methionine + (S)-stylopine => S-adenosyl-L-homocysteine + (S)-cis-N-methylstylopine
- Rhea: (S)-stylopine + S-adenosyl-L-methionine = (S)-cis-N-methylstylopine + S-adenosyl-L-homocysteine
- ModelSEED: S-Adenosyl-L-methionine + Stylopine = S-Adenosyl-homocysteine + (S)-cis-N-methylstylopine

Names: R04691; (S)-tetrahydroprotoberberine N-methyltransferase
EC numbers: 2.1.1.122 ((S)-tetrahydroprotoberberine N-methyltransferase)
Source identifiers: KEGG R04691, MetaCyc RXN-8179, Rhea 75975, ModelSEED rxn03207
MetaNetX MNXR109050
